Organism: Homo sapiens

Steps in order:

(1) Translocation
Smad6/7 (IGS_0000040) (RNA) [nucleus] → Smad6/7 (IGS_0000040) (RNA) [cytosol]
PMID: 11057902
Leads to: step 2

(2) Translation
Template: Smad6/7 (IGS_0000040) (RNA) [cytosol]
Product: Smad6/7 [extrinsic component of cytoplasmic side of plasma membrane]
Where:
  Smad6/7: any of SMAD6, SMAD7
PMID: 11057902

Participating genes (3): IGS_0000040, SMAD6, SMAD7

These steps make up the pathway: Gene expression of smad6/7 by R-smad:smad4 ( TGF-beta_super_family_signaling_pathway(canonical) )
INOH (Pathway Commons 12) MI0036759

PMID: 11057902